1 reaction in ModelSEED biochemistry, ordered through shared intermediates.

1. glutathionylspermidine:glutathione ligase (ADP-forming) (rxn02706): ATP + GSH + Glutathionylspermidine => ADP + Phosphate + H+ + TSH. EC 6.3.1.9; dG'0 -4.0 +/- 0.6 kcal/mol (eQuilibrator)

The MetaCyc pathway above is trypanothione biosynthesis.
Classes: Amine and Polyamine Biosynthesis